FBXL17: innate immunity interactions
Curated in InnateDB. Organism: Homo sapiens.

- ZBTB46 interacts with FBXL17 (physical association). anti bait coimmunoprecipitation, epithelial cell, embryonic kidney cell line, PMID 26186194